Caption: The color change of petals during flower opening and simplified representation of the anthocyaninsbiosynthetic pathway. (A) The anthocyanin composition of bud petals (0 d) in B. acuminata by HPLC []. Dp, delphinidin-3-glucoside; Pt, petunidin-3-glucoside; Mv, malvidin-3-O-glucoside. (B) The simplified representation of anthocyanins biosynthetic pathway. CHS, chalcone synthase; CHI, chalcone isomerase; F3H, flavanone-3-hydroxylase; F3′H, Flavonoid-3′-hydroxylase; F3′5′H, Flavonoid-3′,5′-hydroxylase; ANS, anthocyanin synthase; UFGT, UDP-glucose:3-O-flavonoid glucosyl transferase; DFR, dihydroflavonol-4-reductase; AMT, anthocyanin methyltransferase [].
Paper: Cloning and Expression Analysis of Flavonoid 3′, 5′-Hydroxylase Gene from Brunfelsia acuminata. Min Li, et al. Genes (Basel). 2021 Jul;12(7):1086. PMC8304711, F1
Pathway figure: Cloning and Expression Analysis of Flavonoid 3′, 5′-Hydroxylase Gene from Brunfelsia acuminata
